Set: MISCELLANEOUS_MEMBRANE_PROTEIN_FAMILIES_WAX_SYNTHASE-LIKE_PROTEIN_FAMILY
Species: Arabidopsis thaliana
Database: PlantGSEA
Description: Miscellaneous Membrane Protein Families ,Wax synthase-like protein family
Collection: other

Genes (12):
ASAT1, AT1G34490, AT1G34500, AT1G34520, AT5G51420, AT5G55320, AT5G55330, AT5G55340, AT5G55350, AT5G55360, AT5G55370, AT5G55380
